Enzyme: narbonolide synthase
EC 2.3.1.240
Class: Transferases > Acyltransferases > Transferring groups other than aminoacyl groups
Systematic name: (2S)-methylmalonyl-CoA:malonyl-CoA malonyltransferase (narbonolide-forming)
Also called: pikromycin PKS

Reaction:
- malonyl-CoA + 6 (2S)-methylmalonyl-CoA + 5 NADPH + 5 H+ = narbonolide + 7 CoA + 7 CO2 + 5 NADP+ + 2 H2O

Reactions in KEGG:
- 6 (S)-Methylmalonyl-CoA + Malonyl-CoA + 5 NADPH + 5 H+ <=> Narbonolide + 7 CoA + 7 CO2 + 5 NADP+ + 2 H2O (R06459)

Substrates:
- malonyl-CoA; (2S)-methylmalonyl-CoA; NADPH; H+

Products:
- narbonolide; CoA; CO2; NADP+; H2O

Pathways:
- Biosynthesis of 12-, 14- and 16-membered macrolides (map00522)
- Metabolic pathways (map01100)
- Biosynthesis of secondary metabolites (map01110)

Comment:
- The product, narbonolide, contains a 14-membered ring and is an intermediate in the biosynthesis of narbonomycin and pikromycin in the bacterium Streptomyces venezuelae. The enzyme also produces 10-deoxymethynolide (see EC 2.3.1.239, 10-deoxymethynolide synthase). The enzyme has 29 active sites arranged in four polypeptides (pikAI - pikAIV) with a loading domain, six extension modules and a terminal thioesterase domain. Each extension module contains a ketosynthase (KS), keto reductase (KR), an acyltransferase (AT) and an acyl-carrier protein (ACP). Not all active sites are used in the biosynthesis.

Orthologs:
- narbonolide/10-deoxymethynolide synthase (pikAI, K16000)
- narbonolide/10-deoxymethynolide synthase (pikAIII, K16002)
- narbonolide synthase (pikAIV, K16003)
- narbonolide/10-deoxymethynolide synthase (pikAII, K16001)

History:
- EC 2.3.1.240 created 2014

References:
- Lu H et al. Expression, site-directed mutagenesis, and steady state kinetic analysis of the terminal thioesterase domain of the methymycin/picromycin polyketide synthase. Biochemistry 41:12590-7 (2002) PMID:12379101
- Kittendorf JD et al. Interrogating the molecular basis for multiple macrolactone ring formation by the pikromycin polyketide synthase. Chem Biol 14:944-54 (2007) PMID:17719493
- Yan J et al. Functional dissection of a multimodular polypeptide of the pikromycin polyketide  synthase into monomodules by using a matched pair of heterologous docking domains. Chembiochem 10:1537-43 (2009) PMID:19437523
- Whicher JR et al. Structural rearrangements of a polyketide synthase module during its catalytic cycle. Nature 510:560-4 (2014) PMID:24965656
